Pathway figure: Schematic show that the mechanism of hsa_circ_100791 promote the progression of allergic rhinitis
Paper: Hsa_circRNA_100791 Modulates Trim13 Through Sponging miR-487b-5p to Facilitate Inflammation in Allergic Rhinitis. Jianhua Wu, et al. J Inflamm Res. 2024;17(NA). PMC11662631, F8
Automatic matches of the figure's words to Homo sapiens gene names (unchecked): CAPRIN1, TRIM13, IL4, IL33, TNF, IL2

Caption: Schematic show that the mechanism of hsa_circ_100791 promote the progression of allergic rhinitis. Hsa_circ_100791 could increase the expression of TRIM13 by sponging miR-487b-5p, and consequently activate the NF-κB signaling pathway, and upregulates the expression of pro-inflammatory factors (IL-4, IL-5 and IL-13, IL-1β, IL-6, IL-8, IL-17, IL-18, IL-33 and TNF-α), inhibits the expression of Th1-related inflammatory factors (IL-2 and IFN-γ), and ultimately promotes the the inflammatory response of AR
